znf703 (ZFIN:ZDB-GENE-010717-1)
Organism: Danio rerio
Type: Gene Ontology causal activity model

Annotated activities:
- znf703 has DNA binding [sequence similarity: PMID 14550789]
- znf703 has histone deacetylase binding [direct assay: PMID 14709556]
- znf703 has identical protein binding [physical interaction: PMID 14709556]
- znf703 acts causally upstream of or within brain development [mutant phenotype: PMID 14550789]
- znf703 acts causally upstream of or within cilium assembly [mutant phenotype: PMID 26327644]
- znf703 acts causally upstream of or within hindbrain development [genetic interaction: PMID 15042707]
- znf703 acts causally upstream of or within negative regulation of DNA-templated transcription [physical interaction: PMID 14550789]
- znf703 acts causally upstream of or within embryonic camera-type eye morphogenesis [mutant phenotype: PMID 19171890]
- znf703 acts causally upstream of or within determination of left/right symmetry [mutant phenotype: PMID 26327644]
- znf703 has protein binding [physical interaction: PMID 14709556]
Other statements:
- znf703 (located in nucleus) [direct assay: PMID 14709556]
- znf703 (part of histone deacetylase complex) [direct assay: PMID 14709556]